Ortholog: (S)-2,3-Dihydroxypropane-1-sulfonate 2-dehydrogenase
KEGG ortholog K28642
Symbol: hpsO
EC: 1.1.1.-

Reactions catalysed:
  (2S)-2,3-Dihydroxypropane-1-sulfonate + NADP+ <=> 2-Oxo-3-hydroxypropane-1-sulfonate + NADPH + H+ (R13574)

Pathways:
  Sulfoquinovose metabolism (map00566)
  Metabolic pathways (map01100)

Cross-references:
  COG: COG1028

References:
  Mayer J et al. 2,3-Dihydroxypropane-1-sulfonate degraded by Cupriavidus pinatubonensis JMP134: purification of dihydroxypropanesulfonate 3-dehydrogenase. Microbiology 156:1556-64 (2010) PMID:20150239
